enabled by cftr Drer
GO-CAM causal activity model. Organism: Danio rerio.
Gene products: cftr

Activities:
1. chloride channel activity, enabled by cftr [direct assay: PMID 32123813]